ath-miR160c-5p
Arabidopsis thaliana, miRTarBase

Repressed targets (2):
- ARF17, auxin response factor 17: 5'RACE (Functional MTI (Weak)), PMID 12586064
- ARF10, auxin response factor 10: 5'RACE (Functional MTI (Weak)), PMID 12586064
